MNXR206792: reaction in the MetaNetX namespace

Reaction: 2 D-glucuronate + rosuvastatin = rosuvastatin-glucuronide + 2 H2O
Not balanced or not checked.

The same reaction in each source database:
- VMH RSVGLUC_GLCAASE: 2 Water + rosuvastatin-glucuronide => 2 h + 2 D-glucuronate + rosuvastatin
- VMH RSVGLUC_GLCAASEe: 2 Water + rosuvastatin-glucuronide => 2 D-glucuronate + 2 h + rosuvastatin
- VMH RSVGLUC_GLCAASEepp: 2 Water + rosuvastatin-glucuronide => 2 D-glucuronate + 2 h + rosuvastatin
- VMH RSVhc: 2 Water + rosuvastatin-glucuronide => 2 h + 2 D-glucuronate + rosuvastatin
